Organism: Homo sapiens
Source: UniProt location, features

Members (11):
- CASQ1, ERO1A, ERO1B, GBA1, HSD17B6, NEU1, NUCB1, PLOD1, PLOD2, PLOD3, SYCN

Category: Peripheral membrane protein;Lumenal side